DDX24 (DEAD (Asp-Glu-Ala-Asp) box polypeptide 24)
Signalling relations curated in SPIKE. Organism: Homo sapiens.

- Upstream: ATM regulates (effect not stated) DDX24 by phosphorylation [Matsuoka 2007, PMID 17525332]
- Interacts with: POLA2 (IP) [PMID 16169070]; RAE1 (IP) [PMID 16169070]; PRF1 (IP) [PMID 16169070]; EIF4A2 (Y2H) [PMID 17145710]; TRDMT1 (IP) [PMID 16169070]; SPACA9 (IP) [PMID 16169070]; ITGB3BP (IP) [PMID 16169070]; VDAC3 (IP) [PMID 16169070]; RNPS1 (Y2H) [PMID 17145710]; PIN1 (IP) [PMID 16169070, 16713569]; PTPN23 (IP) [PMID 16169070]; TMEM9B (Y2H) [PMID 16169070, 17145710]; MYC (IP) [PMID 17353931]; SPTAN1 (IP) [PMID 16169070]; TPI1 (IP) [PMID 16169070]; MKS1 (Y2H) [PMID 16169070, 17145710]; PAFAH1B3 (IP) [PMID 16169070]; EIF3E (IP) [PMID 16169070]; IDO1 (IP) [PMID 16169070]; NRXN2 (IP) [PMID 16169070]; BCS1L (IP) [PMID 16169070]; MRPL4 (IP) [PMID 16169070]; FADD (IP) [PMID 16169070]; HSPA5 (IP) [PMID 16169070]; HSP90AB1 (IP) [PMID 16169070]
- Interacts with: GIT1 (IP) [PMID 16169070]